MNXR172405: alpha-D-xyloside xylohydrolase

Reaction: alpha-D-glucose (MNXM1105027) + alpha-D-xylose (MNXM146363) = Isoprimeverose (MNXM819712) + H2O (WATER)
Mass and charge balanced.
Compounds:
- alpha-D-glucose (MNXM1105027; chebi:17925), C6H12O6, charge 0, SMILES OC[C@H]1O[C@H](O)[C@H](O)[C@@H](O)[C@@H]1O
- alpha-D-xylose (MNXM146363; chebi:28518), C5H10O5, charge 0, SMILES O[C@@H]1[C@@H](O)[C@@H](O)OC[C@H]1O
- Isoprimeverose (MNXM819712; sabiorkM:30421), C11H20O10, charge 0, SMILES O=C[C@H](O)[C@@H](O)[C@H](O)[C@H](O)CO[C@H]1OC[C@@H](O)[C@H](O)[C@H]1O
- H2O (WATER; mnx:WATER), H2O, charge 0, SMILES [H]O[H]
EC numbers: 3.2.1.177 (alpha-D-xyloside xylohydrolase)

The same reaction in each source database:
- SABIO-RK 14559: H2O + Isoprimeverose = alpha-D-Xylose + alpha-D-Glucose
